Organism: Candida albicans SC5314
Source: YEASTRACT+
Targets: 1 genes: 0 with DNA binding evidence, 1 with expression evidence, 0 with both
Sign: positive means that the factor raises the gene's expression

RT-PCR - wt vs TF mutant (indirect evidence; Brown 2009, PMID 19249212). Strain SC5314. Condition: Glycerol. Genes negatively regulated (1):
HGT7

Regulon: STD1 regulon
Systematic name: C3_07790W_A
Product: Std1p
